Complex: Topoisomerase IV
Organism: Escherichia coli K-12
Complex Portal accession: CPX-1104
Also called: parCE; TopoIV
Assembly: Heterotetramer

Type II DNA topoisomerase responsible for relaxing supercoiled DNA by introducing a double-stranded break in DNA and passing a second duplex segment of DNA through the break before resealing it. Acts on topologically different substrates including (+) and negative (−) supercoiled DNA and knotted and catenated DNA. Decatenates newly replicated DNA, removing the majority of links behind the replication forks.

Gene Ontology: DNA topoisomerase type II (ATP-hydrolyzing) activity (GO:0003918); ATP binding (GO:0005524); DNA topoisomerase complex (ATP-hydrolyzing) (GO:0009330); supercoiled DNA binding (GO:0097100)

Components:
- magnesium(2+) (CHEBI:18420), 4 copies
- parC (DNA topoisomerase 4 subunit A, UniProt P0AFI2), 2 copies
- parE (DNA topoisomerase 4 subunit B, UniProt P20083), 2 copies

EC: 5.99.1.3
Evidence: biological system reconstruction evidence based on inference from background scientific knowledge used in manual assertion (ECO:0005547)